2300002M23Rik (MGI:MGI:1916792)
GO-CAM causal activity model. Organism: Mus musculus.

Annotated activities:
- 2300002M23Rik has collagen V binding [PMID 18757743]
- 2300002M23Rik has collagen binding [PMID 18757743]
- 2300002M23Rik has fibronectin binding [PMID 18757743]
- 2300002M23Rik has glycosaminoglycan binding [PMID 18757743]
- 2300002M23Rik has heparin binding [PMID 18757743]
- 2300002M23Rik has hyaluronic acid binding [PMID 18757743]
- 2300002M23Rik has laminin binding [PMID 18757743]
- 2300002M23Rik acts causally upstream of or within extracellular matrix organization [PMID 18757743]
Other statements:
- 2300002M23Rik (located in extracellular matrix) [PMID 18757743]
- 2300002M23Rik (located in interstitial matrix (part of cartilage)) [PMID 18757743]